Protein sumoylation in Cerdocyon thous (Crab-eating fox) (Dusicyon thous)

Class: Protein modification

Member: E3 SUMO-protein ligase EGR2, gene EGR2, UniProt P26634, EC 2.3.2.-
  Location: Nucleus
  Function: Sequence-specific DNA-binding transcription factor (By similarity). Plays a role in hindbrain segmentation by regulating the expression of a subset of homeobox containing genes and in Schwann cell myelination by regulating the expression of genes involved in the formation and maintenance of myelin (By similarity). Binds to two EGR2-consensus sites EGR2A (5'-CTGTAGGAG-3') and EGR2B (5'-ATGTAGGTG-3') in the HOXB3 enhancer and promotes HOXB3 transcriptional activation (By similarity). Binds to specific DNA sites located in the promoter region of HOXA4, HOXB2 and ERBB2 (By similarity). Regulates hindbrain segmentation by controlling the expression of Hox genes, such as HOXA4, HOXB3 and HOXB2, and thereby specifying odd and even rhombomeres (By similarity). Promotes the expression of HOXB3 in the rhombomere r5 in the hindbrain (By similarity). Regulates myelination in the peripheral nervous system after birth, possibly by regulating the expression of myelin proteins, such as MPZ, and by promoting the differentiation of Schwann cells (By similarity). Involved in the development of the jaw openener musculature, probably by playing a role in its innervation through trigeminal motor neurons (By similarity). May play a role in adipogenesis, possibly by regulating the expression of CEBPB (By similarity).
  Function: E3 SUMO-protein ligase helping SUMO1 conjugation to its coregulators NAB1 and NAB2, whose sumoylation down-regulates EGR2 transcriptional activity.
